Organism: Mus musculus

Ligands in cell-cell communication lists:
1. Rac1 (Ras-related C3 botulinum toxin substrate 1): listed by Ding 2016

Receptor: Dhdds
Protein name: Dehydrodolichyl diphosphate synthase complex subunit Dhdds